MNXR114516: S-adenosyl-L-methionine:[protein]-N(omega)-methyl-L-arginine N-methyltransferase ([protein]-N(omega),N(omega)'-dimethyl-L-arginine-forming)

Reaction: S-adenosyl-L-homocysteine (MNXM1102167) + Protein N(omega),N(omega)'-dimethyl-L-arginine (MNXM165087) + H(+) (MNXM1) = S-adenosyl-L-methionine (MNXM1363767) + Protein Nomega-Methyl-L-arginine (MNXM78337)
Mass and charge balanced.
Compounds:
- S-adenosyl-L-homocysteine (MNXM1102167; chebi:57856), C14H20N6O5S, charge 0, SMILES NC1=NC=NC2=C1N=CN2[C@@H]1O[C@H](CSCC[C@H]([NH3+])C(=O)[O-])[C@@H](O)[C@H]1O
- Protein N(omega),N(omega)'-dimethyl-L-arginine (MNXM165087; keggC:C21189), C9H17N5O2*2, charge 0, SMILES [*]NC(=O)[C@H](CCCN/C(=N\C)NC)NC([*])=O
- H(+) (MNXM1; mnx:PROTON), H, charge 1, SMILES [H+]
- S-adenosyl-L-methionine (MNXM1363767; chebi:59789), C15H23N6O5S, charge 1, SMILES C[S+](CC[C@H]([NH3+])C(=O)[O-])C[C@H]1O[C@@H](N2C=NC3=C2N=CN=C3N)[C@H](O)[C@@H]1O
- Protein Nomega-Methyl-L-arginine (MNXM78337; chebi:8556), C8H15N5O2*2, charge 0, SMILES [*]NC(=O)[C@H](CCCNC(=N)NC)NC([*])=O
EC numbers: 2.1.1.320 (type II protein arginine methyltransferase)

The same reaction in each source database:
- KEGG R11218 (S-adenosyl-L-methionine:[protein]-N(omega)-methyl-L-arginine N-methyltransferase ([protein]-N(omega),N(omega)'-dimethyl-L-arginine-forming)): S-Adenosyl-L-methionine + Protein N(omega)-methyl-L-arginine <=> S-Adenosyl-L-homocysteine + Protein N(omega),N(omega)'-dimethyl-L-arginine
